MNXR108488: 3-maleylpyruvate cis-trans-isomerase

Reaction: 3-maleylpyruvate = 3-fumarylpyruvate
Mass and charge balanced.
Compounds:
- 3-maleylpyruvate (MNXM2190; chebi:16727), C7H4O6, charge -2, SMILES O=C([O-])/C=C\C(=O)CC(=O)C(=O)[O-]
- 3-fumarylpyruvate (MNXM730293; chebi:16854), C7H4O6, charge -2, SMILES O=C([O-])/C=C/C(=O)CC(=O)C(=O)[O-]
EC numbers: 5.2.1.2 (maleylacetoacetate isomerase); 5.2.1.4 (maleylpyruvate isomerase)

The same reaction in each source database:
- KEGG R03868 (3-maleylpyruvate cis-trans-isomerase): Maleylpyruvate <=> 3-Fumarylpyruvate
- MetaCyc MALEYLPYRUVATE-ISOMERASE-RXN: 3-maleylpyruvate => 3-fumarylpyruvate
- Rhea 17393: 3-maleylpyruvate = 3-fumarylpyruvate
- ModelSEED rxn02728 (3-Maleylpyruvate cis-trans-isomerase; 3-maleylpyruvate cis-trans-isomerase; R03868; maleylpyruvate isomerase): Maleylpyruvate = 3-Fumarylpyruvate
